# RMC-113
Type: synthetic organic

Targets:
- phosphatidylinositol-5-phosphate 4-kinase type 2 gamma [PIP4K2C] (inhibitor, binding; pKd 7.3; human; PMID 40640184)
- phosphoinositide kinase, FYVE-type zinc finger containing [PIKFYVE] (inhibitor, binding; pKd 6.4; human; PMID 40640184)
- phosphoinositide kinase, FYVE-type zinc finger containing [PIKFYVE] (inhibitor, inhibition; pIC50 8.1; human; PMID 40640184)